O1a-O2a:*-C1y:C8y-C8y; O1a-O7a:*-C7a:C1b-C1b
KEGG reaction class RC02508 (atom-type changes at the reaction centre, the different atoms and the matched atoms)

[Substrate-product pairs]
Pelargonidin 3-O-glucoside / Pelargonidin 3-O-(6-caffeoyl-beta-D-glucoside) 5-O-beta-D-glucoside

[Reactions]
Pelargonidin 3-O-glucoside <=> Pelargonidin 3-O-(6-caffeoyl-beta-D-glucoside) 5-O-beta-D-glucoside (R06798)
